Pathway figure: A potential regulatory pathway involved in Rhopr-TRET transcript expression in the fat body and ovaries of females of Rhodnius prolixus during unfed and fed stages
Paper: Regulation of a Trehalose-Specific Facilitated Transporter (TRET) by Insulin and Adipokinetic Hormone in Rhodnius prolixus, a Vector of Chagas Disease. Jimena Leyria, et al. Front Physiol. 2021;12:624165. PMC7902789, F9

Caption: Model of a potential regulatory pathway involved in Rhopr-TRET transcript expression in the fat body and ovaries of females of Rhodnius prolixus during unfed and fed stages. In R. prolixus, after a blood meal, we propose that insulin signaling is activated in ovaries and fat body and, along with other regulatory mechanisms, triggers vitellogenesis (). Here, we demonstrate that trehalose content increases in the fat body and ovaries as days post-blood meal progress, as do the circulating levels in the hemolymph. We suggest that insulin-signaling activation, via Rhopr-IR1 (InR), is involved in Rhopr-TRET transcript expression that could then result in mediating a TRET facilitated bidirectional transfer of trehalose; the release of trehalose from the fat body and the uptake by the ovaries, satisfying the physiological needs required for egg formation. The potential up-regulation of Rhopr-TRET transcript via Rhopr-AKH signaling during vitellogenesis is also suggested, as well as a positive feedback of hemolymph trehalose levels on insulin signaling. In the unfed condition, Rhopr-AKH signaling might be involved in the release of trehalose from ovaries via Rhopr-TRET, thereby providing a source of energy for the insect during stressful situations such as starvation. The role of AKH signaling in promoting the glycolysis in unfed conditions to generate glucose as an energy source and/or trehalose to carbohydrate mobilization, as well as the release of Rhopr-ILP1/Rhopr-IGF and Rhopr-AKH after feeding, are assumed (gray dashed arrows). Rhopr-AKHR (AKHR).
